Caption: Functions of Hippo pathway in embryogenesis and development. This diagram shows the YAP/TAZ subcellular distributions and their functions at different embryonic stages. In zygotes, YAP/TAZ is critical in preventing the premature expression of SOX2 and abnormal ICM differentiation. In morula and blastocyst, cells are specialized depending on Hippo pathway activity in response to their position and polarity. The exterior cells with high YAP/TAZ activity develop into trophoblasts while the inner cells with low YAP/TAZ activity develop into ICM. YAP/TAZ is required for organogenesis in all three germ layers. The color of cell outlines and text boxes represent certain germ layers (gray, blue, green, and red for trophectoderm, ectoderm, mesoderm, and endoderm, respectively). The text in colored background denotes phenotypes of altered Hippo signaling at each indicated embryonic “E” stage.
Paper: Hippo signaling in embryogenesis and development. Zhengming Wu, et al. Trends Biochem Sci. ;46(1):51-63. PMC7749079, F3
Pathway figure: Hippo signaling in embryogenesis and development
